siccayne + dimethylallyl diphosphate = pestalodiol + diphosphate
Rhea reaction RHEA:65064

Left side:
- siccayne: CHEBI:156304; formula C11H10O2, charge 0; SMILES C=C(C)C#Cc1cc(O)ccc1O
- dimethylallyl diphosphate [prenyl diphosphate(3−)]: CHEBI:57623; formula C5H9O7P2, charge -3; SMILES CC(C)=CCOP(=O)([O-])OP(=O)([O-])[O-]
Right side:
- pestalodiol: CHEBI:156305; formula C16H18O2, charge 0; SMILES C=C(C)C#Cc1cc(O)cc(CC=C(C)C)c1O
- diphosphate [diphosphate(3−)]: CHEBI:33019; formula HO7P2, charge -3; SMILES O=P([O-])([O-])OP(=O)([O-])O
Reaction SMILES (left to right): C=C(C)C#CC1=C(O)C=CC(O)=C1.CC(C)=CCOP(=O)([O-])OP(=O)([O-])[O-]>>C=C(C)C#CC1=C(O)C(CC=C(C)C)=CC(O)=C1.O=P([O-])([O-])OP(=O)([O-])O
Status: approved, chemically balanced.

Enzymes curated in Swiss-Prot (1 proteins, 1 organisms):
- Pestalotiopsis fici (strain W106-1 / CGMCC3.15140): iacE, Prenyltransferase iacE (A0A1J0HSL6; physiological direction left-to-right; experimental; PMID:29384350)

Literature: PMID:29384350
